Regulon: BPSS0970 regulon
Species: Burkholderia sp. 383
Database: RegPrecise 3
Regulator family: GntR/MocR
Regulator locus tag: Bcep18194_B1266
Regulog: BPSS0970 - Burkholderia
Regulator type: Transcription factor
Size: 2 genes in 1 operons
Method: comparative genomics reconstruction; positions are relative to the first gene's start codon

Regulated operons:
Operon fdhA2-COG3781
  Site: AACTGTACTCTTTTT-(10)-AGGTGTACACACAGC at -93 (score 9.5)
  fdhA2 (Bcep18194_B1265): Putative formate dehydrogenase oxidoreductase protein
  COG3781 (Bcep18194_B1264): putative membrane protein
